Protoheme biosynthesis in Burkholderia cenocepacia (strain HI2424)

Class: Porphyrin-containing compound metabolism

Sub-pathway: protoheme from protoporphyrin-IX
Step 1 of 1: Ferrochelatase, gene hemH (Bcen2424_0746), UniProt A0K4S2, EC 4.98.1.1
  heme b + 2 H(+) = protoporphyrin IX + Fe(2+) [RHEA:22584]
  Location: Cytoplasm
  Evidence for the pathway: by sequence model
